Caption: We recently found that sodium-butyrate (NaBu) profoundly decreased promoter I.3/II-specific aromatase mRNA expression induced by PGE2 or a surrogate hormomonal cocktail made of dibutyryl cAMP (Bt2cAMP) plus the PKC activator phorbol diacetae (PDA). MCM, Bt2cAMP+PDA or NaBu regulated aromatase mRNA levels or enzyme activity only specifically via promoters I.3/II but not other promoters. Recruitment of phosphorylated ATF-2 by a CRE (-211/-199) in the promoter I.3/II region conferred the response to malignant epithelial cells conditioned medium, PGE2 or Bt2cAMP+PDA. Malignant cell-conditioned medium, PGE2 or Bt2cAMP+PDA stabilized a complex comprised of phosphorylated ATF-2, C/EBPβ and CBP in the common regulatory region of promoters I.3/II. The inhibitory effect of NaBu on transcription was not accompanied by comparable changes in overall histone acetylation patterns of promoters I.3/II. NaBu treatment, however, consistently decreased ATF-2 phosphorylation and disrupted the activating complex. Taken together, these findings represent a novel mechanism of NaBu action and provide evidence that aromatase activity can be attenuated in a signaling pathway- and tissue-specific fashion. Our data also suggested that malignant cells secreted substances other than PGE2. These unknown substances were associated with signaling pathways other than cAMP-PKA in the activation of aromatase promoters I.3 and II.
Paper: AROMATASE EXCESS IN CANCERS OF BREAST, ENDOMETRIUM AND OVARY. Serdar E. Bulun, et al. J Steroid Biochem Mol Biol. ;106(1-5):81-96. PMC2766613, F7
Pathway figure: AROMATASE EXCESS IN CANCERS OF BREAST, ENDOMETRIUM AND OVARY
